Curated chemical-gene interactions, Comparative Toxicogenomics Database
Organism: Rattus norvegicus

Effects on cell and tissue processes:
- the compound results in decreased copper ion homeostasis, in Tissues (PMID 11739875)

Compound: frenolicin B (MeSH C018066)
